NGFRAP1
Organism: Homo sapiens

Ligands in cell-cell communication lists:
BDNF (Neurotrophic factor BDNF precursor form): listed by LRdb, Ramilowski 2015, iTALK; literature supported; PMID 7644540
NGF (Beta-nerve growth factor): listed by LRdb, Ramilowski 2015, iTALK; putative; growth factor
NTF4 (Neurotrophin-4): listed by LRdb, Ramilowski 2015, iTALK; literature supported; PMID 7679912